Kinetic measurements of one enzymatic reaction
Bacillus megaterium: glucose 1-dehydrogenase (EC 1.1.1.47).
  - forward direction; rate law Michaelis-Menten; recombinant; pH 8, 30 °C; Km(NADP+) 0.0189 ± 0.002 M, kcat 802 ± 73 s^-1, concentration(D-Glucose) 0.195 M, concentration(NADP+) 4e-05 to 0.0051 M
  - forward direction; rate law Michaelis-Menten; recombinant; pH 8, 30 °C; kcat 802 ± 73 s^-1, concentration(D-Glucose) 0.0039 to 0.195 M, concentration(NADP+) 0.0051 M, Km(D-Glucose) 0.135 ± 0.0029 M
Bacillus megaterium: glucose 1-dehydrogenase (EC 1.1.1.47), gdhI (P39482). Source: Cloning, nucleotide sequences, and enzymatic properties of glucose dehydrogenase isozymes from Bacillus megaterium IAM1030 (PMID 1629157).
  - forward direction; recombinant; pH 8, 30 °C; Km(NADP+) 2e-05 ± 1e-06 M, kcat 120 ± 1 s^-1, concentration(D-Glucose) 0.0039 to 0.195 M, concentration(NADP+) 4e-05 to 0.0051 M, Km(D-Glucose) 0.0079 ± 0.0002 M, Kd(NADP+) 2.4e-05 ± 3e-06 M
Bacillus megaterium: glucose 1-dehydrogenase (EC 1.1.1.47), gdhII (P39483). Source: Cloning, nucleotide sequences, and enzymatic properties of glucose dehydrogenase isozymes from Bacillus megaterium IAM1030 (PMID 1629157).
  - forward direction; recombinant; pH 8, 30 °C; Km(NADP+) 1.8e-05 ± 2e-06 M, Kd(NADP+) 1.4e-05 ± 4e-06 M, Km(D-Glucose) 0.0124 ± 0.0007 M, concentration(D-Glucose) 0.0039 to 0.195 M, concentration(NADP+) 4e-05 to 0.0051 M, kcat 140 ± 2 s^-1
Bacillus megaterium: glucose 1-dehydrogenase (EC 1.1.1.47), gdhIV (P39485). Source: Cloning, nucleotide sequences, and enzymatic properties of glucose dehydrogenase isozymes from Bacillus megaterium IAM1030 (PMID 1629157).
  - forward direction; recombinant; pH 8, 30 °C; Kd(NADP+) 0.033 ± 0.0099 M, Km(D-Glucose) 0.0045 ± 0.0015 M, Km(NADP+) 0.0019 ± 0.00074 M, concentration(NADP+) 4e-05 to 0.0051 M, kcat 462 ± 110 s^-1, concentration(D-Glucose) 0.0039 to 0.195 M
Bos taurus: glucose 1-dehydrogenase (EC 1.1.1.47). Source: Glucose dehydrogenase, glucose-6-phosphate dehydrogenase and hexokinase in liver of rainbow trout (Salmo gairdneri). Effects of starvation and temperature variations (PMID 1769217).
  - forward direction; tissue liver; pH 8, 30 °C; concentration(NADP+) 0.002 M, Km(D-Glucose) 0.062 ± 0.003 M, concentration(D-Glucose) 0 to 0.1 M
  - forward direction; tissue liver; pH 8, 7 °C; concentration(D-Glucose) 0 to 0.1 M, Km(D-Glucose) 0.065 ± 0.007 M, concentration(NADP+) 0.002 M
Bos taurus: glucose 1-dehydrogenase (EC 1.1.1.47). Source: Glucose dehydrogenase in beef (Bos taurus) and rainbow trout (Oncorhynchus mykiss) liver: a comparative study (PMID 7553351).
  - forward direction; tissue liver; pH 8, 30 °C; concentration(D-Glucose) 0 to 0.1 M, Km(D-Glucose) 0.063 ± 0.003 M, kcat 41 ± 5.7 s^-1, concentration(NADP+) 0.002 M
Canis familiaris: trans-1,2-dihydrobenzene-1,2-diol dehydrogenase (EC 1.3.1.20), DHDH (Q9TV68). Source: Identity of dimeric dihydrodiol dehydrogenase as NADP(+)-dependent D-xylose dehydrogenase in pig liver (PMID 11306093).
  - forward direction; tissue liver; rate law Sequential ordered Bi Bi; pH 7.5, 25 °C; Vmax 2.5e-05 mol s^-1 g^-1, Km(D-Glucose) 0.049 M, concentration(NADP+) 0.00025 M
Halobacterium volcanii: glucose 1-dehydrogenase (NADP+) (EC 1.1.1.119).
  - forward direction; rate law Michaelis-Menten; recombinant; pH 8.3, 42 °C; Km(D-Glucose) 0.198 ± 0.0297 M, concentration(D-Glucose) 0 to 0.16 M, concentration(NADP+) 0.001 M, specific enz. activity 0.00013 ± 2.6e-05 katal g^-1
Macaca fuscata: trans-1,2-dihydrobenzene-1,2-diol dehydrogenase (EC 1.3.1.20), DHDH (Q7JK39). Source: Identity of dimeric dihydrodiol dehydrogenase as NADP(+)-dependent D-xylose dehydrogenase in pig liver (PMID 11306093).
  - forward direction; tissue kidney; rate law Sequential ordered Bi Bi; pH 7.5, 25 °C; concentration(NADP+) 0.00025 M, Vmax 1.833e-05 mol s^-1 g^-1, Km(D-Glucose) 0.029 M
Mus musculus: glucose 1-dehydrogenase (EC 1.1.1.47), H6pd (Q8CFX1). Source: Localization and characteristics of hexose 6-phosphate dehydrogenase (glucose dehydrogenase) (PMID 4169027).
  - forward direction; tissue liver; pH 7.1, 37 °C; Km(D-Glucose) 4.065 M, concentration(NADP+) 0.0002 M
  - forward direction; tissue liver; pH 7.1, 37 °C; Km(NADP+) 1.2e-05 M, concentration(D-Glucose) 0.5 M
  - forward direction; tissue liver; pH 9.6, 37 °C; Km(NADP+) 4.7e-05 M, concentration(D-Glucose) 0.5 M
Oncorhynchus mykiss: glucose 1-dehydrogenase (EC 1.1.1.47).
  - forward direction; pH 8, 30 °C; kcat 14.7 ± 1.8 s^-1, Km(D-Glucose) 0.105 ± 0.007 M, concentration(NADP+) 0.002 M, concentration(D-Glucose) 0 to 0.1 M
Oncorhynchus mykiss: glucose 1-dehydrogenase (EC 1.1.1.47). Source: Glucose dehydrogenase, glucose-6-phosphate dehydrogenase and hexokinase in liver of rainbow trout (Salmo gairdneri). Effects of starvation and temperature variations (PMID 1769217).
  - forward direction; tissue liver; pH 8, 30 °C; concentration(D-Glucose) 0 to 0.1 M, concentration(NADP+) 0.002 M, Km(D-Glucose) 0.105 ± 0.007 M
  - forward direction; tissue liver; pH 8, 7 °C; concentration(D-Glucose) 0 to 0.1 M, concentration(NADP+) 0.002 M, Km(D-Glucose) 0.076 ± 0.003 M
  - forward direction; tissue liver; pH 8; Km(D-Glucose) 0.055 ± 0.004 M, concentration(NADP+) 0.002 M, concentration(D-Glucose) 0 to 0.1 M
Oncorhynchus mykiss: glucose 1-dehydrogenase (EC 1.1.1.47). Source: Glucose (hexose 6-phosphate) dehydrogenase in liver of rainbow trout (PMID 4397856).
  - forward direction; tissue liver; rate law Michaelis-Menten; pH 10, 25 °C; Km(D-Glucose) 0.04 M, concentration(NADP+) 0.001 M, specific enz. activity 1.25e-07 katal l^-1
  - forward direction; tissue liver; rate law Michaelis-Menten; pH 7.5, 25 °C; concentration(NADP+) 0.001 M, Km(D-Glucose) 0.08 M, specific enz. activity 1.25e-07 katal l^-1
  - forward direction; tissue liver; rate law Michaelis-Menten; pH 10, 25 °C; Km(NADP+) 9e-05 M, specific enz. activity 1.25e-07 katal l^-1
  - forward direction; tissue liver; rate law Michaelis-Menten; pH 7.5, 25 °C; specific enz. activity 1.25e-07 katal l^-1, Km(NADP+) 0.0001 M
Oryctolagus cuniculus: trans-1,2-dihydrobenzene-1,2-diol dehydrogenase (EC 1.3.1.20), DHDH (Q9TV70). Source: Identity of dimeric dihydrodiol dehydrogenase as NADP(+)-dependent D-xylose dehydrogenase in pig liver (PMID 11306093).
  - forward direction; tissue lens; rate law Sequential ordered Bi Bi; pH 7.5, 25 °C; Vmax 2.333e-05 mol s^-1 g^-1, concentration(NADP+) 0.00025 M, Km(D-Glucose) 0.058 M
Rattus norvegicus: glucose 1-dehydrogenase (EC 1.1.1.47), H6pd (D4A7D7). Source: Studies with rat liver glucose dehydrogenase (PMID 14213348).
  - forward direction; tissue liver; rate law Michaelis-Menten; pH 8.2, 22 °C; Vmax 0.0002667 katal g^-1, concentration(NADP+) 0 to 0.000889 M, concentration(D-Glucose) 1.8 M, Km(NADP+) 4.5e-07 M
Salmo salar: glucose 1-dehydrogenase (EC 1.1.1.47). Source: A glucokinase-like-enzyme in the liver of Atlantic salmon (Salmo salar) (PMID 8759298).
  - forward direction; tissue liver
Sus scrofa: D-xylose 1-dehydrogenase (NADP+) (EC 1.1.1.179), DHDH (Q9TV69). Source: NADP(+)-dependent D-xylose dehydrogenase from pig liver. Purification and properties (PMID 2327952).
  - forward direction; tissue liver; pH 7.5, 30 °C; concentration(NADP+) 0.0005 M, kcat 16 s^-1, concentration(D-Glucose) 0.1 M, Km(D-Glucose) 0.049 M, kcat/Km(D-Glucose) 326 M^-1 s^-1, Vmax 1.833e-05 mol s^-1 g^-1
Sus scrofa: trans-1,2-dihydrobenzene-1,2-diol dehydrogenase (EC 1.3.1.20), DHDH (Q9TV69). Source: Identity of dimeric dihydrodiol dehydrogenase as NADP(+)-dependent D-xylose dehydrogenase in pig liver (PMID 11306093).
  - forward direction; tissue liver; rate law Sequential ordered Bi Bi; pH 7.5, 25 °C; Km(D-Glucose) 0.019 M, concentration(NADP+) 0.00025 M, Vmax 1.667e-05 mol s^-1 g^-1

Reaction: NADP+ + D-Glucose <-> H+ + NADPH + D-Glucono-1,5-lactone (SABIO-RK)